Mechanism of blockade of the Wnt signalling pathway by osteocytes
The clinical utility of bone marker measurements in osteoporosis. Gillian Wheater, et al. J Transl Med. 2013;11:201-201. PMC3765909, Figure 2

Mechanism of blockade of the Wnt signalling pathway by osteocytes. Osteocytes detect changes in bone morphology through their sensitivity to mechanical forces, thereby regulating bone turnover through direct physical contact with osteoblasts. Osteocytes produce OPN, DMP, MEPE, SCL and DKK-1. The β-catenin-dependent canonical Wnt signalling pathway controls gene expression by stabilizing β-catenin in regulating a diverse array of biological processes. It is initiated by binding of appropriate Wnt ligands to the frizzled (Fz) and low-density lipoprotein receptor-related proteins 5 and 6 (LRP-5/6) and can be antagonized by secreted proteins from SCL and the DKK family, that bind with high affinity to LRP-5 or LRP-6, thereby directly prevent Wnt binding. Wnt proteins act on osteoblast precursor cells through this pathway and promote their differentiation into mature osteoblasts. In addition, they can suppress bone resorption by up-regulating OPG and down-regulating RANKL expression in mature osteoblasts, leading to a net increase in bone mass []. Additionally research has targeted the complex regulation of osteocyte action by expression of PTH/PTHrP receptor’s (PPR’s). Osteocyte activation of PPR leads to down-regulation of Sost and increased Wnt signalling stimulating bone formation, accompanied by up-regulation of RANKL expression and osteoclast number increasing resorption. In contrast the main effect of PPR deletion on osteocytes is reduced osteoclast and osteoblast numbers and decreased bone remodelling [].

Automatic matches of the figure's words to Homo sapiens gene names (unchecked): LRP6, LRP5, MEPE
